Relations of Homo sapiens ATM in PhosphoSitePlus, through Pathway Commons

ATM changes the state of BRCA1 [PMID 10373534, 10550055, 10608806, 10866324, 10910365, 11114888 and 43 more]; CHEK1 [PMID 10859164, 11390642, 11865061, 11896572, 12110582, 12545175 and 192 more]; CHEK2 [PMID 9836640, 10097108, 10435585, 10744722, 10973490, 11025670 and 207 more]; DCLRE1C [PMID 15456891, 15468306, 15574327, 15723659, 16600297, 16874298 and 7 more]; DYRK2 [PMID 17349958, 19965871]; H2AX [PMID 9488723, 10477747, 10734083, 10959836, 11571274, 11934988 and 260 more]; MDC1 [PMID 12607003, 12607005, 14519663, 18006705, 21705321, 22234877 and 6 more]; MRE11 [PMID 10608806, 16391231, 17525332, 18077418, 19709933, 20363803 and 9 more]; NBN [PMID 10608806, 10766245, 10802669, 10839544, 10839545, 12433983 and 69 more]; NSD2 [PMID 17525332, 20068231, 21293379, 23186163, 23312004, 24719451 and 2 more]; PEX5 [PMID 26344566, 30700497, 31131315, 31356149]; RAD50 [PMID 15302935, 16391231, 17525332, 17570479, 18077418, 18669648 and 14 more]; RBBP8 [PMID 10910365, 16391231, 22231403, 23468639, 24837676]; RPA2 [PMID 9139719, 9295339, 14872059, 15060176, 17035231, 17928296 and 23 more]; SMC1A [PMID 11877376, 11877377, 12447382, 12607003, 12607005, 14695167 and 52 more]; SMC3 [PMID 15302935, 15737063, 16964243, 17412408, 17525332, 18442975 and 33 more]; TP53 [PMID 1406679, 8327466, 9363941, 9372954, 9733514, 9733515 and 476 more]; TP53BP1 [PMID 12447390, 12697768, 17525332, 17553757, 17940005, 18669648 and 18 more].
ATM controls phosphorylation of AATF [PMID 17157788]; ABRAXAS1 [PMID 17525340, 18669648, 19276368, 19413330, 19664995, 19690332 and 19 more]; AGER [PMID 21829704, 25002577, 28977635]; APBB1 [PMID 25397632, 27176072]; APLF [PMID 17507382, 18077224]; ATF2 [PMID 15916964]; AVEN [PMID 18571408]; BAG6 [PMID 17478428]; BECN1 [PMID 18691976, 21983960, 31260798, 36719945]; BLM [PMID 12034743, 14729972, 16199871, 16880735, 21712546, 25766002 and 2 more]; BMAL1 [PMID 36725890]; BRCA1 [PMID 10373534, 10550055, 10608806, 10866324, 11114888, 11278964 and 40 more]; BTRC [PMID 33676897]; BUB1 [PMID 17525332, 19369195, 22071147, 22099307, 22424773, 24728176 and 2 more]; BUB3 [PMID 35085551]; CBL [PMID 31315051]; CCDC6 [PMID 17420723, 23108047, 24059746]; CDKN1B [PMID 17525332, 24719451, 25159151, 26829051, 27251275, 27611996 and 1 more]; CHD4 [PMID 17525332, 21219611, 21406692, 21712546, 21983960, 23312004 and 5 more]; CHEK1 [PMID 10859164, 11390642, 11865061, 11896572, 12110582, 12588868 and 184 more]; CHEK2 [PMID 9836640, 10097108, 10435585, 10744722, 10973490, 11025670 and 203 more]; CHUK [PMID 17700524]; COP1 [PMID 16931761, 20843328, 25957415]; COPS5 [PMID 24710276, 31950832]; CREB1 [PMID 7798217, 7876182, 8552098, 8887554, 9528766, 9687510 and 122 more].
ATM controls phosphorylation of CROCC [PMID 24240686]; CTTN [PMID 17287340, 18212344, 20044836, 21983960, 23312004, 24275569 and 6 more]; DAXX [PMID 23405218, 25659035]; DBF4 [PMID 17525332, 22123827]; DBN1 [PMID 30700723]; DCK [PMID 16361699, 17065079, 17350163, 17525332, 18258203, 18669648 and 30 more]; DCLRE1C [PMID 15456891, 15468306, 15574327, 15723659, 16600297, 16874298 and 7 more]; DDX1 [PMID 25176654]; DGCR8 [PMID 34188037]; DTYMK [PMID 30199284]; DYRK2 [PMID 19965871]; E2F1 [PMID 11459832, 22184068, 27903963]; EHMT2 [PMID 21406692, 21712546, 23186163, 25850435, 29192276]; EIF4EBP1 [PMID 10608806, 17287340, 18220336, 18669648, 19276368, 21712546 and 2 more]; EP300 [PMID 20471956, 21108945, 29590107]; ESCO2 [PMID 37377435]; EWSR1 [PMID 19076070, 33293370]; EYA3 [PMID 17525332, 18077418, 19234442, 19351884, 23186163]; EZH2 [PMID 24162653]; FANCD2 [PMID 12086603, 12447395, 12612651, 14988723, 15302935, 16943440 and 8 more]; FANCI [PMID 17478428, 17525332, 22424773, 25159151, 25814448, 25843623 and 2 more]; FBXO31 [PMID 19412162, 29343641]; FBXW7 [PMID 17525332, 26774286]; FUS [PMID 18620545, 22579282, 23833192, 28790177, 28942918, 29610493]; GIT2 [PMID 25605334].
ATM controls phosphorylation of GPS1 [PMID 17525332, 18077418, 18669648, 19413330, 19651622, 19664994 and 28 more]; H2AX [PMID 9488723, 10477747, 10734083, 11571274, 12519769, 12607005 and 249 more]; HIC1 [PMID 33756345]; HIF1A [PMID 21095582, 32641480]; HNF1A [PMID 11980910, 24275569, 24821553]; HSP90AA1 [PMID 2507541, 27738310]; HUWE1 [PMID 17478428, 17525332, 18077418, 19413330, 19690332]; ID3 [PMID 29026069]; ITCH [PMID 23435430]; KAT8 [PMID 24953651]; KDM2A [PMID 17525332, 25823024, 27251275]; KHDC3L [PMID 31609975]; KHDRBS1 [PMID 19276368, 19664995, 21712546, 21983960, 24275569, 36010841]; KHSRP [PMID 17525332, 18669648, 20068231, 21329876, 21406692, 21712546 and 9 more]; KIFC1 [PMID 21712546, 21851590, 23186163, 23312004, 23749302, 23911959 and 5 more]; L3MBTL2 [PMID 29581593]; LAMTOR5 [PMID 17525332, 23667255, 27251275]; LARP7 [PMID 32726637]; MAD1L1 [PMID 17525332, 22424773, 24728176, 26550600, 32944396]; MATR3 [PMID 15302935, 18452278, 18669648, 19276368, 19651622, 19690332 and 19 more]; MCM3 [PMID 15210935, 21983960, 23749302]; MCPH1 [PMID 25159151, 25301947]; MDC1 [PMID 21705321, 22234877, 22424773, 24719451, 27251275, 28193847]; MDM2 [PMID 10611322, 11331603, 12383858, 14654783, 17936559, 19816404 and 14 more]; MDM4 [PMID 15788536, 16163388, 19432880, 19808970, 22120712, 23277204 and 5 more].
ATM controls phosphorylation of MED1 [PMID 17478428, 17525332, 18077418, 19276368, 22496350, 22617229 and 3 more]; MEN1 [PMID 21264250]; METTL3 [PMID 16964243, 18669648, 19413330, 19664994, 19664995, 19690332 and 16 more]; MLH1 [PMID 21864706, 22424773, 25159151]; MLLT1 [PMID 25921070]; MRE11 [PMID 10608806, 17525332, 18077418, 19709933, 20363803, 22424773 and 8 more]; NABP2 [PMID 18449195, 23178594, 25249620, 28448822]; NBN [PMID 10608806, 10766245, 10802669, 10839544, 10839545, 12433983 and 66 more]; NFAT5 [PMID 15173573, 30190682]; NHEJ1 [PMID 18644470]; NIPBL [PMID 18077418, 20164059, 22424773, 23312004, 23749302, 27184836 and 2 more]; NKX3-1 [PMID 23890999]; NOP53 [PMID 27829214]; NRF1 [PMID 30642892]; NSD2 [PMID 17525332, 20068231, 21293379, 23186163, 23312004, 24719451 and 2 more]; NUSAP1 [PMID 17525332, 21130744, 21712546, 24719451, 25159151]; PAN2 [PMID 24719451, 33097710]; PBRM1 [PMID 15302935, 17525332, 18077418, 21983960, 23186163, 23312004 and 7 more]; PDS5A [PMID 36469004]; PELP1 [PMID 17525332, 19691289, 20068231, 20860994, 21406692, 21712546 and 10 more]; PEX5 [PMID 26344566]; PIDD1 [PMID 22854598, 25301067]; PKM [PMID 17525332, 29262861, 30297868]; PNKP [PMID 17525332, 18077418, 20058876, 20164059, 20363803, 20686112 and 11 more]; POLL [PMID 28109743].
ATM controls phosphorylation of PPM1G [PMID 17525332, 18077418, 21712546, 21983960, 22424773, 22617229 and 7 more]; PPP1R2 [PMID 18250156]; PPP2R5C [PMID 21460856]; PRKAA2 [PMID 12391032, 12413941, 15312046, 15371448, 15465812, 15967841 and 131 more]; PRKDC [PMID 12186630, 12231622, 12649176, 15302935, 15507430, 15677476 and 68 more]; PRPF19 [PMID 22529335]; PTEN [PMID 23888040, 25701194]; RAD17 [PMID 10608806, 11418864, 11687627, 14871926, 16705183, 16872911 and 12 more]; RAD18 [PMID 17478428, 17525332, 23186163, 38467834]; RAD50 [PMID 15302935, 17525332, 17570479, 18077418, 18669648, 20068231 and 13 more]; RAD9A [PMID 11278446, 12709442, 12734188, 17525332, 20305300, 21659604 and 6 more]; RANBP9 [PMID 17525332, 26943034]; RASSF1 [PMID 10608806, 19962312, 22389451, 25218637, 25368379, 31175105]; RBBP8 [PMID 10910365, 24837676]; RFWD3 [PMID 17478428]; RIF1 [PMID 17478428, 17525332]; RNF138 [PMID 17525332, 27195665]; RNF20 [PMID 17478428, 17525332, 18669648, 21362549, 21712546, 23186163]; RNF40 [PMID 17478428, 21362549]; RPA2 [PMID 9139719, 9295339, 14872059, 15060176, 17035231, 17928296 and 21 more]; RRM2B [PMID 19015526]; SARS1 [PMID 17525332, 33351793]; SIAH1 [PMID 18536714]; SIM2 [PMID 30531838]; SLC2A1 [PMID 17525332, 18578522, 19651622, 19664994, 21406692, 21712546 and 10 more].
ATM controls phosphorylation of SLX4 [PMID 17478428]; SMAD1 [PMID 22588298]; SMARCA4 [PMID 17525332, 24413084]; SMARCC2 [PMID 19525936]; SMC1A [PMID 11877376, 11877377, 12447382, 12607003, 12607005, 14695167 and 52 more]; SMC3 [PMID 15302935, 15737063, 16964243, 17412408, 17525332, 18442975 and 33 more]; SMURF2 [PMID 33097595]; SP1 [PMID 17609267, 18171990, 18619531, 21712546, 22826432, 25355892 and 2 more]; SPOP [PMID 34133717]; SRPK1 [PMID 22727668, 33808326]; TAOK1 [PMID 10848581, 17396146]; TAOK3 [PMID 10848581, 17396146, 17478428]; TDP1 [PMID 17478428, 18077418, 19851285, 20009512, 27251275, 34181949]; TERF1 [PMID 11375976, 22266654, 26586433]; TET1 [PMID 36989375]; THOC5 [PMID 17525332, 18452278, 18669648, 19413330, 19415658, 19651622 and 29 more]; TOP2B [PMID 32015321]; TOPBP1 [PMID 11756551, 17525332, 18077418, 21712546, 21777809, 22424773 and 4 more]; TP53 [PMID 1406679, 8327466, 9363941, 9372954, 9733514, 9733515 and 475 more]; TP53BP1 [PMID 12697768, 17525332, 17553757, 17940005, 18669648, 18996087 and 16 more]; TP63 [PMID 18769144, 20023394]; TRIM24 [PMID 17525332, 18669648, 19276368, 19664995, 20044836, 20068231 and 11 more]; TRIM28 [PMID 16862143, 16964243, 17525332, 17942393, 18452278, 18657500 and 43 more]; UBQLN4 [PMID 17525332, 21712546, 22424773, 30612738]; UBR5 [PMID 17478428, 21983960].
ATM controls phosphorylation of UCHL3 [PMID 17525332, 21712546, 25159151, 27941124, 36142702]; UFL1 [PMID 20562096, 21983960, 24719451, 30886146]; UIMC1 [PMID 18519686]; USP10 [PMID 20096447]; USP15 [PMID 17478428]; USP2 [PMID 36436562]; USP28 [PMID 16901786, 17478428, 17525332, 21712546, 23186163, 31938050 and 1 more]; USP34 [PMID 17478428, 23749302]; VCP [PMID 17478428, 19335618, 23749302]; WAPL [PMID 36469004]; WRAP53 [PMID 17525332, 21712546, 23186163, 27715493]; WRN [PMID 10608806, 17525332, 26695548, 31141682]; WWC1 [PMID 26929199]; XPA [PMID 16540648, 17525332, 19586908, 23178497, 23186163, 30327428 and 2 more]; XRCC6 [PMID 15302935, 18452278, 21659604, 21712546, 21983960, 22424773 and 9 more]; YAP1 [PMID 20562096, 21983960, 28481329, 34253611, 35041461, 35723276]; ZBTB2 [PMID 17478428]; ZEB1 [PMID 25086746]; ZNF148 [PMID 17560543]; ZNF207 [PMID 27362937, 35085551]; ZNF420 [PMID 19377469, 22334068].
ATM has its phosphorylation controlled by ATR [PMID 12556884, 14695167, 14871926, 15048089, 15073169, 15140942 and 195 more]; AURKB [PMID 22099307]; CDK5 [PMID 19151707]; CSNK1A1 [PMID 37075701]; EGFR [PMID 25601159].